EC 3.1.3.36: phosphoinositide 5-phosphatase (BRENDA) (part 3 of 4)

Xie, J.; Onnockx, S.; Vandenbroere, I.; Degraef, C.; Erneux, C.; Pirson, I. The docking properties of SHIP2 influence both JIP1 tyrosine phosphorylation and JNK activity (2008), Cell. Signal., 20, 1432-1441.
Organisms: Homo sapiens
Natural substrates and products: c-Jun NH2-terminal kinase (JNK)-interacting protein 1 (JIP1) interacts with SHIP2 and thereby positively modulates the MLK3/JIP1-mediated JNK1 activation
Variants: DELTA1-885/1186-1258 (the effects of SHIP2 on c-Jun NH2-terminal kinase (JNK) activity and JIP1 (JNK-interacting protein 1) tyrosine phosphorylation are independent of the SHIP2 phosphoinositide 5-phosphatase activity, as similar results are obtained when using a SHIP2 catalytic inactive mutant instead of wild-type SHIP2)
Cloning: expressed in COS-7 cells and in Saccharomyces cerevisiae
Application: molecular biology (c-Jun NH2-terminal kinase (JNK)-interacting protein 1 (JIP1) interacts with SHIP2 and thereby positively modulates the MLK3/JIP1-mediated JNK1 activation. Furthermore, SHIP2 positively regulates the tyrosine phosphorylation of JIP1. By its interacting properties, SHIP2 can modulate JIP1-mediated JNK pathway signaling)
Names used: SHIP2

Mills, S.J.; Vandeput, F.; Trusselle, M.N.; Safrany, S.T.; Erneux, C.; Potter, B.V. Benzene polyphosphates as tools for cell signalling: inhibition of inositol 1,4,5-trisphosphate 5-phosphatase and interaction with the pH domain of protein kinase Balpha (2008), ChemBioChem, 9, 1757-1766.
Organisms: Homo sapiens
Substrates and products: 1D-myo-inositol 1,4,5-trisphosphate + H2O -> 1D-myo-inositol 1,4-bisphosphate + phosphate
Inhibitors (-): 3-benzyl-oxybenzene 1,2,4-trisphosphate; 3-hydroxybenzene 1,2,4-trisphosphate; benzene 1,2,3,4-tetrakisphosphate; benzene 1,2,3,5-tetrakisphosphate; benzene 1,2,3-trisphosphate; benzene 1,2,4,5-tetrakisphosphate; benzene 1,2,4-trisphosphate; benzene 1,3,5-trisphosphate; biphenyl 2,3',4,5',6-pentakisphosphate
IC50: 0.001 mM for biphenyl 2,3',4,5',6-pentakisphosphate; 0.004 mM for benzene 1,2,4,5-tetrakisphosphate; 0.014 mM for benzene 1,2,4-trisphosphate; 0.016 mM for benzene 1,3,5-trisphosphate; 0.021 mM for 3-hydroxybenzene 1,2,4-trisphosphate; 0.068 mM for 3-benzyl-oxybenzene 1,2,4-trisphosphate; 0.078 mM for benzene 1,2,3,5-tetrakisphosphate; 0.086 mM for benzene 1,2,3-trisphosphate; 0.098 mM for benzene 1,2,3,4-tetrakisphosphate
Source tissue: brain
Names used: inositol 1,4,5-trisphosphate 5-phosphatase

Xie, J.; Vandenbroere, I.; Pirson, I. SHIP2 associates with intersectin and recruits it to the plasma membrane in response to EGF (2008), FEBS Lett., 582, 3011-3017.
Organisms: Homo sapiens
Natural substrates and products: intersectin1 (ITSN1) is identified as a new binding partner of the SH2 domain containing inositol 5-phosphatase 2 (SHIP2)
Cloning: expressed in COS-7 cells and in Saccharomyces cerevisiae
Application: molecular biology (intersectin1 (ITSN1) is identified as a binding partner of the SH2 domain containing inositol 5-phosphatase 2 (SHIP2). In response to epidermal growth factor, SHIP2 expression is able to recruit the ITSN1 short form (ITSN1-S) to the cell membrane, while SHIP2 overexpression does not modulate the ITSN-mediated extracellular signal-regulated kinase1/2 and c-Jun NH2-terminal kinase activation)
Names used: SH2 domain containing inositol 5-phosphatase 2; SHIP2

Thyagarajan, B.; Lukacs, V.; Rohacs, T. Hydrolysis of phosphatidylinositol 4,5-bisphosphate mediates calcium-induced inactivation of TRPV6 channels (2008), J. Biol. Chem., 283, 14980-14987.
Organisms: Homo sapiens
Substrates and products: phosphatidylinositol 4,5-bisphosphate + H2O -> phosphatidylinositol 4-phosphate + phosphate
Localisation: plasma membrane
Variants: a rapamycin-inducible PI(4,5)P2 5-phosphatase is used to deplete PI(4,5)P2 in TRPV6-expressing cells. This technique is based on the translocation of the phosphatase domain of the PI(4,5)P2 5-phosphatase to the plasma membrane induced by rapamycin, which is shown to cause depletion of PI(4,5)P2. Rapamycin (100 nM) inhibits the whole-cell monovalent currents through TRPV6 channels expressing the rapamycin-inducible PI(4,5)P2 5-phosphatase constructs and has no effect in parallel controls
Cloning: expressed in HEK293 cells
Application: molecular biology (hydrolysis of phosphatidylinositol 4,5-bisphosphate by PI(4,5)P2 5-phosphatase mediates calcium-induced inactivation of TRPV6 channels)
Names used: rapamycin-inducible PI(4,5)P2 5-phosphatase

Choudhury, R.; Noakes, C.J.; McKenzie, E.; Kox, C.; Lowe, M. Differential clathrin binding and subcellular localization of OCRL1 splice isoforms (2009), J. Biol. Chem., 284, 9965-9973.
Organisms: Homo sapiens
Protein: OCRL (Q01968)
Natural substrates and products: OCRL1 isoform a binds clathrin with higher affinity than isoform b, and is significantly more enriched in clathrin-coated trafficking intermediates
Localisation: Golgi apparatus; OCRL1a is significantly more abundant in the cytoplasmic puncta, and there is less diffuse cytosolic staining compared to isoform b in NRK- and HeLa cells; perinuclear space (both isoforms a and b predominantly localize to the perinuclear region)
Variants: DELTA73-77 (deletion of this LIDIA sequence motif within the N-terminal region of OCRL1 reveals that this sequence motif functions as a second clathrin binding domain in both isoforms); DELTAPIP2 (expression of OCRL1 isoform a, but not isoform b, lacking the 5-phosphatase domain impairs transferrin endocytosis); G664D (G664D mutation shows little effect on binding to clathrin, alpha-adaptin, Rac1 or APPL1, while binding to Rabs 5 and 6 is almost completely abolished. The effects of G664D mutation are the same for both OCRL1 isoforms)
Cloning: expressed in Saccharomyces cerevisiae and in NRK- and HeLa cells
Application: molecular biology (OCRL1 exists as two functional pools, one participating in clathrin-mediated trafficking events such as endocytosis, and another that is much less or not involved in this process)
Names used: OCRL1a (OCRL1 exists as two slice isoforms that differ by a single exon encoding 8 amino acids. The longer protein, termed isoform a, is the only form in brain, while both isoforms are present in all other tissues)

Artemenko, Y.; Gagnon, A.; Sorisky, A. Catalytically inactive SHIP2 inhibits proliferation by attenuating PDGF signaling in 3T3-L1 preadipocytes (2009), J. Cell. Physiol., 218, 228-236.
Organisms: Homo sapiens
Variants: P686A/D690A/R691A (catalytically inactive dominant-negative mutant inhibits proliferation of preadipocytes more potently than wild-type SHIP2. Phospho-Akt, phospho-ERK1/2, and PDGF receptor (PDGFR) levels are reduced in mutant-expressing preadipocytes. The inhibition of PDGF-activated mitogenic pathways by SHIP2 mutant is consistent with a decrease in PDGFR phosphorylation caused by a drop in receptor levels in SHIP2 mutant-expressing cells. SHIP2 mutant promotes ubiquitination of the PDGFR and its degradation via the lysosomal pathway independently of the association between the E3 ubiquitin ligase c-Cbl and PDGFR)
Cloning: expressed in murine 3T3-L1 preadipocytes
Application: molecular biology (catalytically inactive SHIP2 mutant P686A/D690A/R691A reduces preadipocyte proliferation by attenuating PDGFR signaling)
Names used: SHIP2

Zhang, Y.; Wavreille, A.S.; Kunys, A.R.; Pei, D. The SH2 domains of inositol polyphosphate 5-phosphatases SHIP1 and SHIP2 have similar ligand specificity but different binding kinetics (2009), Biochemistry, 48, 11075-11083.
Organisms: Homo sapiens
Substrates and products: 1-phosphatidyl-1D-myo-inositol 3,4,5-triphosphate + H2O -> 1-phosphatidyl-1D-myo-inositol 3,4-bisphosphate + phosphate
Variants: P105E (Glu in SHIP1 SH2 domain, faster association kinetics for binding to immobilized peptide VApYSYL); P88S (Ser in SHIP1 SH2 domain, faster association kinetics for binding to immobilized peptide VApYSYL)
Cloning: SH2 domain; SH2 domain, a maltose-binding protein fusion protein and a His-tagged version expressed in Escherichia coli
Purification: immobilized metal ion affinity chromatography (Co2+), gel filtration
Names used: inositol polyphosphate 5-phosphatase; SHIP1; SHIP2

Cui, S.; Guerriero, C.; Szalinski, C.; Kinlough, C.; Hughey, R.; Weisz, O. OCRL1 function in renal epithelial membrane traffic (2010), Am. J. Physiol. Renal Physiol., 298, F335-F345.
Organisms: Canis lupus familiaris, Homo sapiens
Function: malfunction (no effects by siRNA-mediated OCRL1 knockdown on biosynthetic and postendocytic membrane traffic in renal epithelial cells, overview. Cells depleted of OCRL1 do not have significantly elevated levels of cellular PIP2 but display an increase in actin comet, OCRL1 knockdown results in a significant increase in secretion of the lysosomal hydrolase cathepsin D) [Homo sapiens, Canis lupus familiaris]; physiological function (role for enzyme OCRL1 in membrane trafficking between the trans-Golgi network and endosomes, but OCRL1 does not directly modulate endocytosis or postendocytic membrane traffic) [Homo sapiens, Canis lupus familiaris]
Localisation: membrane [Homo sapiens, Canis lupus familiaris]
Source tissue: epithelial cell [Homo sapiens, Canis lupus familiaris]; fibroblast [Homo sapiens, Canis lupus familiaris]; HK-2 cell [Homo sapiens]; kidney [Homo sapiens, Canis lupus familiaris]; MDCK cell [Canis lupus familiaris]
Variants: siRNA-mediated knockdown of oculocerebrorenal syndrome of Lowe, i.e. OCRL1 in epithelial cells, phenotype, overview [Homo sapiens, Canis lupus familiaris]
Names used: OCRL1 [Homo sapiens, Canis lupus familiaris]

Bakowski, M.A.; Braun, V.; Lam, G.Y.; Yeung, T.; Heo, W.D.; Meyer, T.; Finlay, B.B.; Grinstein, S.; Brumell, J.H. The phosphoinositide phosphatase SopB manipulates membrane surface charge and trafficking of the Salmonella-containing vacuole (2010), Cell Host Microbe, 7, 453-462.
Organisms: Salmonella enterica
Protein: serovar typhimurium
Natural substrates and products: 1-phosphatidyl-1D-myo-inositol 4,5-bisphosphate + H2O -> 1-phosphatidyl-1D-myo-inositol 4-phosphate + phosphate
Function: malfunction (inducible reduction of negative charge rescues DELTAsopB bacteria-containing Salmonella-containing vacuoles from fusion with lysosomes); Salmonella typhimurium uses a membrane-charge based mechanism to control Salmonella-containing vacuole maturation; physiological function (the bacterial phosphoinositide phosphatase SopB is a phosphoinositide phosphatase that, by dephosphorylation of phosphatidylinositol-4,5-bisphosphate at the plasma membrane, contributes to invasion and nascent Salmonella-containing vacuole biogenesis, and controls membrane surface charge of nascent Salmonella-containing vacuoles by reducing levels of negatively charged lipids phosphatidylinositol-4,5-bisphosphate and phosphatidylserine. This SopB activity results in dissociation of a number of hostcell endocytic trafficking proteins from this compartment and inhibits Salmonella-containing vacuole-lysosome fusion, mechanism, overview. SopB is required for efficient sealing of the Salmonella-containing vacuole membrane during invasion. SopB alters Rab protein recruitment to phagosomes)
Names used: phosphoinositide phosphatase; SopB

Deng, X.; Feng, C.; Wang, E.H.; Zhu, Y.Q.; Cui, C.; Zong, Z.H.; Li, G.S.; Liu, C.; Meng, J.; Yu, B.Z. Influence of proline-rich inositol polyphosphate 5-phosphatase, on early development of fertilized mouse eggs, via inhibition of phosphorylation of Akt (2011), Cell Prolif., 44, 156-165.
Organisms: Mus musculus, Mus musculus Kunming
Natural substrates and products: 1-phosphatidyl-1D-myo-inositol 3,4,5-trisphosphate + H2O -> 1-phosphatidyl-1D-myo-inositol 3,4-bisphosphate + phosphate [Mus musculus, Mus musculus Kunming]; 1-phosphatidyl-1D-myo-inositol 4,5-bisphosphate + H2O -> 1-phosphatidyl-1D-myo-inositol 4-phosphate + phosphate [Mus musculus, Mus musculus Kunming]
Function: metabolism (proline-rich inositol polyphosphate 5-phosphatase is one of the signal-modifying enzymes that play pivotal regulatory roles in PI3K signalling pathway) [Mus musculus]; physiological function (role of proline-rich inositol polyphosphate 5-phosphatase in early development of fertilized mouse eggs, via inhibition of Akt activity through inhibition of Akt phosphorylation at Ser473 and subsequent downstream signalling events) [Mus musculus]
Source tissue: egg (fertilized) [Mus musculus]; oocyte [Mus musculus]
Variants: overexpression of FLAG-tagged proline-rich inositol polyphosphate 5-phosphatase in eggs affects localization of phosphorylated Akt at Ser473, egg cell division, MPF activity, and dephosphorylation of cdc2 at Tyr15 [Mus musculus]
Cloning: from oocytes and fertilized eggs, recombinant overexpression of FLAG-tagged proline-rich inositol polyphosphate 5-phosphatase in eggs [Mus musculus]
Names used: PIPP [Mus musculus]; proline-rich inositol polyphosphate 5-phosphatase [Mus musculus]

Ben El Kadhi, K.; Roubinet, C.; Solinet, S.; Emery, G.; Carreno, S. The inositol 5-phosphatase dOCRL controls PI(4,5)P2 homeostasis and is necessary for cytokinesis (2011), Curr. Biol., 21, 1074-1079.
Organisms: Drosophila melanogaster
Natural substrates and products: 1-phosphatidyl-1D-myo-inositol 4,5-bisphosphate + H2O -> 1-phosphatidyl-1D-myo-inositol 4-phosphate + phosphate
Function: malfunction (in absence of dOCRL, several essential components of the cleavage furrow are found to be incorrectly localized on giant cytoplasmic vacuoles rich in PI(4,5)P2 and in endocytic markers); physiological function (dOCRL is essential for cytokinesis and cell division, it dephosphorylates phosphatidylinositol-4,5-bisphosphate on internal membranes to restrict this phosphoinositide at the plasma membrane and thereby regulates cleavage furrow formation and ingression. dOCRL is required for proper furrowing of the contractile ring and proper assembly)
Localisation: endosome (dOCRL is associated with endosomes); membrane (dOCRL dephosphorylates PI(4,5)P2 on internal membranes)
Names used: dOCRL (orthologue of the human oculocerebrorenal syndrome of Lowe 1, i.e. OCRL1); inositol 5-phosphatase

Nakatsu, F.; Perera, R.; Lucast, L.; Zoncu, R.; Domin, J.; Gertler, F.; Toomre, D.; De Camilli, P. The inositol 5-phosphatase SHIP2 regulates endocytic clathrin-coated pit dynamics (2010), J. Cell Biol., 190, 307-315.
Organisms: Mus musculus
Natural substrates and products: phosphatidylinositol-3,4,5-trisphosphate + H2O -> phosphatidylinositol-3,4-bisphosphate + phosphate; phosphatidylinositol-4,5-bisphosphate + H2O -> phosphatidylinositol-4-phosphate + phosphate
Substrates and products: 1-phosphatidyl-1D-myo-inositol 3,4,5-trisphosphate + H2O -> 1-phosphatidyl-1D-myo-inositol 3,4-bisphosphate + phosphate; 1-phosphatidyl-1D-myo-inositol 4,5-bisphosphate + H2O -> 1-phosphatidyl-1D-myo-inositol 4-phosphate + phosphate
Function: malfunction (both knockdown of SHIP2 expression and acute production of PI(3,4,5)P3 shorten clathrin-coated pits lifetime by enhancing the rate of pit maturation); physiological function (inositol 5-phosphatase SHIP2 is a negative regulator of PI(3,4,5)P3-dependent signaling, and it also negatively regulates PI(4,5)P2 levels and is concentrated at endocytic clathrin-coated pits via interactions with the scaffold protein intersectin. SHIP2 is recruited early at the pits and dissociates before fission, positive role of both SHIP2 substrates, PI(4,5)P2 and PI(3,4,5)P3, on coat assembly, overview)
Localisation: plasma membrane (localization of SHIP2 at clathrin-coated pits is mediated by its proline-rich region. When the targeting signal present in this domain is missing, another targeting signal that directs the protein to focal adhesion predominates, overview)
Names used: inositol 5-phosphatase; SHIP2

Lindner, M.; Leitner, M.G.; Halaszovich, C.R.; Hammond, G.R.; Oliver, D. Probing the regulation of TASK potassium channels by PI(4,5)P2 with switchable phosphoinositide phosphatases (2011), J. Physiol., 589, 3149-3162.
Organisms: Homo sapiens
Protein: INPP5E (Q9NRR6)
Natural substrates and products: 1-phosphatidyl-1D-myo-inositol 4,5-bisphosphate + H2O -> 1-phosphatidyl-1D-myo-inositol 4-phosphate + phosphate (the voltage-sensitive phosphoinositide phosphatase Ci-VSP, a membrane-resident PI(4,5) P2-5-phosphatase, removes phosphatidylinositol-4,5-bisphosphate from the plasma membrane)
Substrates and products: 1-phosphatidyl-1D-myo-inositol 4,5-bisphosphate + H2O -> 1-phosphatidyl-1D-myo-inositol 4-phosphate + phosphate
Activators (+): the voltage-sensitive phosphoinositide phosphatase Ci-VSP, a membrane-resident PI(4,5) P2-5-phosphatase, is rapidly and reversibly activated by strong depolarization of the membrane potential
Function: physiological function (no relevance of phosphatidylinositol-4,5-bisphosphate for the regulation of the specific ion channel type, termed TASK, and no requirement for the enzyme, overview)
Localisation: membrane (voltage-sensitive phosphoinositide phosphatase Ci-VSP)
Variants: C392S (site-directed mutagenesis, inactivating mutation in the conserved CX5R(T/S) motif of the Sac domain); C641A (site-directed mutagenesis, the mutation removes the prenylation site of the enzyme); D556A (site-directed mutagenesis, inactivating point mutation of the conserved DRVL motif of INPP5E)
Names used: Ci-VSP; INPP5E 5-phosphatase; phosphoinositide phosphatase; PI(4,5)P2-5'-phosphatase; voltage-sensitive phosphoinositide phosphatase Ci-VSP

Fabian, L.; Wei, H.; Rollins, J.; Noguchi, T.; Blankenship, J.; Bellamkonda, K.; Polevoy, G.; Gervais, L.; Guichet, A.; Fuller, M.; Brill, J. Phosphatidylinositol 4,5-bisphosphate directs spermatid cell polarity and exocyst localization in Drosophila (2010), Mol. Biol. Cell, 21, 1546-1555.
Organisms: Drosophila melanogaster
Natural substrates and products: 1-phosphatidyl-1D-myo-inositol 4,5-bisphosphate + H2O -> 1-phosphatidyl-1D-myo-inositol 4-phosphate + phosphate (1-phosphatidyl-1D-myo-inositol 4,5-bisphosphate is required for formation, polarization, and elongation of spermatid cysts, overview)
Substrates and products: 1-phosphatidyl-1D-myo-inositol 4,5-bisphosphate + H2O -> 1-phosphatidyl-1D-myo-inositol 4-phosphate + phosphate
Function: malfunction (reduction of plasma membrane phosphatidylinositol 4,5-bisphosphate by low-level expression of the PIP2 phosphatase SigD or mutation of the PIP2 biosynthetic enzyme Skittles results in dramatic defects in spermatid cysts, which become bipolar and fail to fully elongate)
Localisation: plasma membrane
Source tissue: spermatid
Names used: PIP2 phosphatase; SigD

Soeda, Y.; Tsuneki, H.; Muranaka, H.; Mori, N.; Hosoh, S.; Ichihara, Y.; Kagawa, S.; Wang, X.; Toyooka, N.; Takamura, Y.; Uwano, T.; Nishijo, H.; Wada, T.; Sasaoka, T. The inositol phosphatase SHIP2 negatively regulates insulin/IGF-I actions implicated in neuroprotection and memory function in mouse brain (2010), Mol. Endocrinol., 24, 1965-1977.
Organisms: Mus musculus, Mus musculus C57/BL6J
Protein: Inppl1 (Q6P549) [Mus musculus, Mus musculus C57/BL6J]
Function: malfunction (excess amounts of SHIP2 may be related, at least in part, to brain dysfunction in insulin resistance with type 2 diabetes. A dominant-negative mutant of SHIP2, expressed in cultured neurons, causes insulin signaling augmentation. Inhibition of SHIP2 ameliorates the impairment of hippocampal synaptic plasticity and memory formation in db/db mice) [Mus musculus]; physiological function (SH2-containing inositol 5'-phosphatase 2, i.e. SHIP2, is a negative regulator of phosphatidylinositol 3,4,5-trisphosphate-mediated signals and shows physiological significance in neurons) [Mus musculus]
Expression: up-regulated (SHIP2 mRNA and protein expression levels are significantly increased in the brain of type 2 diabetic db/db mice) [Mus musculus]
Source tissue: brain (widely expressed in adult mouse brain. SHIP2 mRNA and protein expression levels are significantly increased in the brain of type 2 diabetic db/db mice, semiquantitative RT-PCR expression analysis) [Mus musculus]; neuron [Mus musculus]
Variants: transgenic mice overexpressing SHIP2 show increased amounts of SHIP2 inducing the disruption of insulin/IGF-I signaling through Akt. Neuroprotective effects of insulin and IGF-I are significantly attenuated in cultured cerebellar granule neurons from SHIP2 transgenic mice, the number of apoptosis-positive cells is increased in cerebral cortex of the transgenic mice at an elderly age, phenotype, overview [Mus musculus]
Names used: inositol phosphatase [Mus musculus]; SH2-containing inositol 5'-phosphatase 2 [Mus musculus]; SHIP2 [Mus musculus]

Dambournet, D.; MacHicoane, M.; Chesneau, L.; Sachse, M.; Rocancourt, M.; El Marjou, A.; Formstecher, E.; Salomon, R.; Goud, B.; Echard, A. Rab35 GTPase and OCRL phosphatase remodel lipids and F-actin for successful cytokinesis (2011), Nat. Cell Biol., 13, 981-988.
Organisms: Homo sapiens
Natural substrates and products: 1-phosphatidyl-1D-myo-inositol 4,5-bisphosphate + H2O -> 1-phosphatidyl-1D-myo-inositol 4-phosphate + phosphate (preferred substrate)
Function: malfunction (the phosphatidylinositol-4,5-bisphosphate 5-phosphatase OCRL is mutated in Lowe syndrome patients. Depletion of Rab35 or OCRL inhibits cytokinesis abscission and is associated with local abnormal PtdIns(4;5)P2 and F-actin accumulation in the intercellular bridge, pleiotropic phenotypes associated with Lowe disease, overview); GTP-bound, active Rab35 directly interacts with OCRL and controls its localization at the intercellular bridge; physiological function (the phosphatidylinositol-4,5-bisphosphate 5-phosphatase OCRL is a downstream effector of the Rab35 GTPase in cytokinesis abscission. PtdIns(4;5)P2 hydrolysis is important for normal cytokinesis abscission to locally remodel the F-actin cytoskeleton in the intercellular bridge, role for the phosphatase OCRL in cell division)
Source tissue: HeLa cell
Variants: downregulation of the enzyme in HeLa cells by RNAi
Names used: OCRL phosphatase; phosphatidylinositol-4,5-bisphosphate 5-phosphatase; PtdIns(4;5)P2 5-phosphatase

Suh, B.; Leal, K.; Hille, B. Modulation of high-voltage activated Ca2+ channels by membrane phosphatidylinositol 4,5-bisphosphate (2010), Neuron, 67, 224-238.
Organisms: Danio rerio
Natural substrates and products: phosphatidylinositol-4,5-bisphosphate + H2O -> phosphatidylinositol-4-phosphate + phosphate
Function: malfunction (plasma membrane phosphatidylinositol-4,5-bisphosphate depletion by rapamycin-induced translocation of an inositol lipid 5-phosphatase or by a voltage-sensitive 5-phosphatase suppresses CaV1.2 and CaV1.3 channel currents by about 35% and CaV2.1 and CaV2.2 currents by 29% and 55%, respectively, mechanism, detailed overview. Other CaV channels are less sensitive. Inhibition of CaV channels by Dr-VSP is not simple voltage-dependent inhibition. Phosphatidylinositol-4,5-bisphosphate-dependent modulation of CaV2.2 channels and recovery requiring ATP and phosphatidylinositol-4,5-bisphosphate resynthesis, overview)
Localisation: membrane; plasma membrane
Names used: inositol lipid 5-phosphatase; PIP2 5-phosphatase; voltage-sensitive 5-phosphatase; VSP

Kaye, Y.; Golani, Y.; Singer, Y.; Leshem, Y.; Cohen, G.; Ercetin, M.; Gillaspy, G.; Levine, A. Inositol polyphosphate 5-phosphatase7 regulates the production of reactive oxygen species and salt tolerance in Arabidopsis (2011), Plant Physiol., 157, 229-241.
Organisms: Arabidopsis thaliana
Function: malfunction (At5PTase7 mutants show reduced salt tolerance and increased salt stress response, phenotype, overview); physiological function (nonredundant function of At5PTase7 in salt stress response by regulating ROS production and gene expression, involvement of the At5PTases in Arabidopsis salt tolerance, overview)
Variants: random mutagensis and identification of mutant At5ptase7, that shows increased sensitivity, which is improved by overexpression. At5ptase7 mutants demonstrate reduced production of reactive oxygen species, phenotype, overview. Supplementation of mutants with exogenous PtdIns dephosphorylated at the D5' position restores ROS production, while PtdIns(4,5)P2, PtdIns(3,5)P2, or PtdIns(3,4,5)P3 are ineffective
Names used: 5PTase; At5PTase7; inositol polyphosphate 5-phosphatase7; the enzyme belongs to the endonuclease/exonuclease/phosphatase family

Vollmer, A.H.; Youssef, N.N.; Dewald, D.B. Unique cell wall abnormalities in the putative phosphoinositide phosphatase mutant AtSAC9 (2011), Planta, 234, 993-1005.
Organisms: Arabidopsis thaliana, Arabidopsis thaliana CS1092
Protein: ecotype Col-0 [Arabidopsis thaliana, Arabidopsis thaliana CS1092]
Function: malfunction (mutant sac9-1 plants have a constitutively stressed phenotype with shorter roots which notably accumulate phosphatidylinositol 4,5-bisphosphate and its hydrolysis product inositol trisphosphate, phenotype with extreme abnormalities of cell wall and membrane structures in sac9-1 primary root cells, regardless of cell type, position within the meristematic area, and plane of section, overview) [Arabidopsis thaliana]
Localisation: membrane [Arabidopsis thaliana]
Source tissue: root (growth kinetics of wild-type and sac9 mutant primary roots, phenotype and tissue organization, overview) [Arabidopsis thaliana]; seedling [Arabidopsis thaliana]
Names used: phosphoinositide phosphatase [Arabidopsis thaliana]; SAC9 [Arabidopsis thaliana]

Broberg, C.; Zhang, L.; Gonzalez, H.; Laskowski-Arce, M.; Orth, K. A Vibrio effector protein is an inositol phosphatase and disrupts host cell membrane integrity (2010), Science, 329, 1660-1662.
Organisms: Vibrio parahaemolyticus
Natural substrates and products: 1-phosphatidyl-1D-myo-inositol 4,5-bisphosphate + H2O -> 1-phosphatidyl-1D-myo-inositol 4-phosphate + phosphate; VPA0450 is an inositol polyphosphate 5-phosphatase that hydrolyzed the D5 phosphate from the plasma membrane phospholipid phosphatidylinositol 4,5-bisphosphate
Function: VPA0450 contains five of the six catalytic motifs found in the active site for the family of inositol polyphosphate 5-phosphatases, enzymes that specifically dephosphorylate the D5 phosphate on an inositol ring; physiological function (VPA0450 disrupts cytoskeletal binding sites on the inner surface of membranes of human cells and causes plasma membrane blebbing, which compromised membrane integrity and probably contributed to cell death by facilitating lysis. The effector VPA0450 causes cell rounding faster than the parental POR3 strain or the complemented strain during infection of HeLa cells)
Localisation: plasma membrane
Subunits: VPA0450 contains five of the six catalytic motifs found in the active site for the family of inositol polyphosphate 5-phosphatases, enzymes that specifically dephosphorylate the D5 phosphate on an inositol ring
Names used: inositol polyphosphate 5-phosphatase; IPP5C; VPA0450

Miyazawa, K. Phosphoinositide 5-phosphatases: How do they affect tumourigenesis? (2013), J. Biochem., 153, 1-3.
Organisms: Homo sapiens
Protein: INPP5E (Q9NRR6)
Natural substrates and products: 1-phosphatidyl-1D-myo-inositol 3,4,5-trisphosphate + H2O -> 1-phosphatidyl-1D-myo-inositol 3,4-bisphosphate + phosphate; 1-phosphatidyl-1D-myo-inositol 4,5-bisphosphate + H2O -> 1-phosphatidyl-1D-myo-inositol 4-phosphate + phosphate
Expression: up-regulated (isoform INPP5E is overexpressed in cervical cancer, non-Hodgkins lymphoma, and uterine leiomyosarcoma)
Names used: INPP5E; Phosphoinositide 5-phosphatase

Ijuin, T.; Takenawa, T. Role of phosphatidylinositol 3,4,5-trisphosphate (PIP3) 5-phosphatase skeletal muscle- and kidney-enriched inositol polyphosphate phosphatase (SKIP) in myoblast differentiation (2012), J. Biol. Chem., 287, 31330-31341.
Organisms: Homo sapiens, Mus musculus
Natural substrates and products: 1-phosphatidyl-1D-myo-inositol 3,4,5-trisphosphate + H2O -> 1-phosphatidyl-1D-myo-inositol 3,4-bisphosphate + phosphate [Homo sapiens]
Function: malfunction (knockdown of SKIP results in thick myotubes with a larger number of nuclei than that in control cells and enhances the expression of myogenin mRNA) [Homo sapiens]; malfunction (expression of SKIP in C2C12 cells results in a slight decrease in myogenin expression and Akt phosphorylation after 48 h, with a marked decrease in MHC expression after 72 h. Expression of a phosphatase dead mutant in C2C12 cells does not show any effect) [Mus musculus]; malfunction (silencing of SKIP increases IGF-II transcription and myoblast differentiation. Knockdown of SKIP results in thick myotubes with a larger number of nuclei than in control C2C12 cells) [Mus musculus]; metabolism (the enzyme negatively regulates myogenesis through inhibition of insulin-like growth factor-II production and attenuation of the insulin-like growth factor-II-Akt-mTOR signaling pathway) [Homo sapiens]; physiological function (the enzyme regulates MyoD-mediated muscle differentiation) [Homo sapiens]; physiological function (SKIP negatively regulates myogenesis through inhibition of IGF-II production and attenuation of the IGF-II-Akt-mTOR signaling pathway. SKIP as a key regulator of muscle cell differentiation) [Mus musculus]
Expression: up-regulated (enzyme expression, which is markedly elevated during cell differentiation) [Homo sapiens]; up-regulated (SKIP expression is markedly elevated during differentiation and is controlled by MyoD in C2C12 cells) [Mus musculus]
Source tissue: C2C12 cell [Mus musculus, Homo sapiens]; kidney [Homo sapiens]; skeletal muscle [Homo sapiens]
Names used: phosphatidylinositol 3,4,5-trisphosphate 5-phosphatase [Homo sapiens]; PIP3 5-phosphatase [Homo sapiens]; skeletal muscle- and kidney-enriched inositol polyphosphate phosphatase [Homo sapiens]; SKIP [Mus musculus, Homo sapiens]

Ye, Y.; Jin, L.; Wilmott, J.S.; Hu, W.L.; Yosufi, B.; Thorne, R.F.; Liu, T.; Rizos, H.; Yan, X.G.; Dong, L.; Tay, K.H.; Tseng, H.Y.; Guo, S.T.; de Bock, C.E.; Jiang, C.C.; Wang, C.Y.; Wu, M.; Zhang, L.J.; Hersey, P.; Scolyer, R.A.; Zhang, X.D. PI(4,5)P2 5-phosphatase A regulates PI3K/Akt signalling and has a tumour suppressive role in human melanoma (2013), Nat. Commun., 4, 1508.
Organisms: Homo sapiens
Natural substrates and products: 1-phosphatidyl-1D-myo-inositol 4,5-bisphosphate + H2O -> 1-phosphatidyl-1D-myo-inositol 4-phosphate + phosphate
Function: malfunction (enzyme knockdown results in increased proliferation and anchorage-independent growth of melanocytes); physiological function (the enzyme plays a tumor suppressive role in human melanoma. Enzyme overexpression blocks Akt activation, inhibits proliferation and undermines survival of melanoma cells in vitro, and retards melanoma growth in a xenograft model)
Expression: down-regulated (the enzyme is downregulated in human melanoma)
Source tissue: IGR-3 cell; Mel-AT cell; Mel-FH cell; Mel-JD cell; Mel-RM cell; Mel-RMU cell; Mel007 cell (lowest expression); melanocyte (highest expression); melanoma cell; MM200 cell; SK-MEL-110 cell; SK-MEL-28 cell
Subunits: x * 100000, SDS-PAGE
Molecular weight: 100000 Da (x * 100000, SDS-PAGE)
Names used: inositol polyphosphate 5-phosphatase; phosphatidylinositol 4,5-bisphosphate 5-phosphatase; PI(4,5)P2 5-phosphatase A; PIB5PA

Braun, W.; Schein, C. Membrane interaction and functional plasticity of inositol polyphosphate 5-phosphatases (2014), Structure, 22, 664-666.
Organisms: Homo sapiens
Protein: INPP5B (P32019)
Natural substrates and products: 1-phosphatidyl-1D-myo-inositol 4,5-bisphosphate + H2O -> 1-phosphatidyl-1D-myo-inositol 4-phosphate + phosphate
Metals and ions: Mg2+ (necessary for activity)
Function: malfunction (mutations of isoform OCRL are related to Lowes syndrome and Dent disease characterized by renal failure)
Names used: I5P; inositol polyphosphate 5-phosphatase; INPP5B; OCRL

Tresaugues, L.; Silvander, C.; Flodin, S.; Welin, M.; Nyman, T.; Graeslund, S.; Hammarstroem, M.; Berglund, H.; Nordlund, P. Structural basis for phosphoinositide substrate recognition, catalysis, and membrane interactions in human inositol polyphosphate 5-phosphatases (2014), Structure, 22, 744-755.
Organisms: Homo sapiens
Protein: INPP5B (P32019), OCRL (Q01968) (INPP5B (P32019): isoform INPP5B; OCRL (Q01968): isoform OCRL)
Natural substrates and products: 1-phosphatidyl-1D-myo-inositol 4,5-bisphosphate + H2O -> 1-phosphatidyl-1D-myo-inositol 4-phosphate + phosphate
Metals and ions: Mg2+ (contains Mg2+)
Crystal structure: sitting drop vapor diffusion method
Names used: inositol polyphosphate 5-phosphatase; INPP5B; OCRL